# 5-phosphoribosyl 1-pyrophosphate (SMP0576655)

Organism: Bacillus subtilis (strain 168)
Category: Metabolite Pathway / Metabolic

## Proteins
Hydroxymethylpyrimidine/phosphomethylpyrimidine kinase; cAMP-activated global transcriptional regulator CRP; N5-carboxyaminoimidazole ribonucleotide mutase; N5-carboxyaminoimidazole ribonucleotide synthase; Phosphoribosylaminoimidazole-succinocarboxamide synthase; Phosphoribosylformylglycinamidine synthase; Amidophosphoribosyltransferase; Phosphoribosylformylglycinamidine cyclo-ligase; Phosphoribosylglycinamide formyltransferase; Bifunctional purine biosynthesis protein PURH; Phosphoribosylamine--glycine ligase; Adenylosuccinate lyase; Adenylosuccinate synthetase; GMP reductase; PurB; Transcriptional regulator

## Genes in the diagram
purE, purK, purC, purS, purQ, purL, purF, purM, purN, purH, purD, purB, purA, guaC

## Compounds and other labels in the diagram
2-(Formamido)-N1-(5-phospho-D-ribosyl)acetamidine; 5'-Phosphoribosyl-N-formylglycinamide; [4Fe-4S] cluster; Activator binding site; Adenine; Adenosine diphosphate; Adenosine triphosphate; amidophosphoribosyltransferase; D-Glucose; Gluconeogenesis; Hydrogen Ion; L-Glutamic acid; L-Glutamine; L-Malic acid; Manganese; operator; Promoter; terminator; Tetrahydrofolate; transcriptional regulator; Water

## Description
The 5-phosphoribosyl 1-pyrophosphate (PRPP) effector pathway is a central metabolic route responsible for the de novo biosynthesis of purine nucleotides (AMP and GMP), which are essential for DNA, RNA, energy metabolism, and cellular signaling. This pathway is tightly regulated by PurR, a purine-responsive transcriptional repressor. PurR senses intracellular purine levels and represses the expression of purine biosynthesis genes when purines are abundant. When purine levels are low, PurR repression is relieved, allowing the transcription of genes necessary for building purines from basic metabolic precursors, with PRPP as the starting substrate. In response to a signal of excess adenine, represses the transcription of the pur operon, which encodes enzymes of the purine biosynthetic pathway. Key genes in the PurR regulog include: Core de novo purine biosynthesis genes: purF – Encodes amidophosphoribosyltransferase, catalyzing the first committed step of the pathway: the conversion of PRPP to phosphoribosylamine. purD – Encodes GAR synthetase, catalyzing the formation of glycinamide ribonucleotide (GAR). purN – Encodes GAR transformylase, which converts GAR to formyl-GAR. purL, purQ, purS – These form a multi-subunit enzyme complex (FGAM synthetase) that converts formyl-GAR to formylglycinamidine ribonucleotide (FGAM). purM – Encodes AIR synthetase, catalyzing the formation of aminoimidazole ribonucleotide (AIR). purE – Encodes N5-CAIR mutase, converting AIR into carboxyaminoimidazole ribonucleotide (CAIR). purK – Encodes N5-CAIR synthetase, functioning upstream of purE in CAIR formation. purC – Encodes SAICAR synthetase, catalyzing the conversion of CAIR to SAICAR. purB – Encodes adenylosuccinate lyase, which participates in two reactions: conversion of SAICAR to AICAR and of adenylosuccinate to AMP. purH – Encodes a bifunctional enzyme with AICAR transformylase and IMP cyclohydrolase activities, catalyzing the final steps in IMP (inosine monophosphate) synthesis. Downstream conversion of IMP: purA – Encodes adenylosuccinate synthetase, converting IMP to AMP. guaC – Encodes GMP reductase, contributing to purine interconversion and balance between AMP and GMP pools. Accessory genes: fhs – Encodes formyltetrahydrofolate synthetase, which generates the one-carbon donor (10-formyl-THF) required for GAR and AICAR formylation steps. LGG_02640 – Likely encodes a gene co-expressed with purine biosynthetic genes, possibly involved in folate metabolism or regulation.

## References
PMID 24722907, PMID 10919400, PMID 17154526, PMID 11591660, PMID 34967415, PMID 6280141, PMID 6280140, PMID 9278503